Clascoterone (USAN)
KEGG drug D11451
Also called: Winlevi (TN)

[Properties]
Formula: C24H34O5
Exact mass: 402.2406
Mol weight: 402.52

[Efficacy]
Anti-acne, Androgen receptor antagonist

[Diseases]
Acne vulgaris

[Targets]
NR3C4 (AR)

[Class]
Antineoplastic
DG01591  Androgen receptor antagonist

[Classification]
Anatomical Therapeutic Chemical (ATC) classification > D DERMATOLOGICALS > D10 ANTI-ACNE PREPARATIONS > D10A ANTI-ACNE PREPARATIONS FOR TOPICAL USE > D10AX Other anti-acne preparations for topical use > D10AX06 Clascoterone
USP drug classification > Dermatological Agents > Acne and Rosacea Agents > Acne and Rosacea Agents, Other > Clascoterone
Drug groups > Antineoplastic > DG01591  Androgen receptor antagonist
Drug classes > Antineoplastic > DG01591  Androgen receptor antagonist
Target-based classification of drugs > Nuclear receptors > Estrogen like receptors > 3-Ketosteroid receptor > NR3C4 (AR)
New drug approvals in the USA [br08319.html] > New molecular entities and new therapeutic biological products
New drug approvals in the USA, Europe and Japan [br08328.html] > Approval dates by FDA, EMA and PMDA

[Comment]
Treatment of acne vulgaris and androgenetic alopecia
ATC code: D10AX06
Product: D11451<US>

[Cross-references]
CAS: 19608-29-8
PubChem: 384585428
